Pathway figure: Postulated model for regulation of large luteal cells of ruminants (left) and primates (right)
Paper: Comparison of endocrine and cellular mechanisms regulating the corpus luteum of primates and ruminants. M.C. Wiltbank, et al. Anim Reprod. 2012 July-September;9(3):242-259. PMC3674567, F4
Text mining of the figure suggests these Homo sapiens genes: CAT, PTGS2, STAR, PGF, CYP11A1

Caption: Postulated model for regulation of large luteal cells of ruminants (left) and primates (right). In the ruminant large luteal cell, there is excess catalytic subunit for PKA (C in green) and this can phosphorylate and activate StAR (steroidogenic acute regulatory protein) as well as other proteins. This produces very high constitutive progesterone (P4) production in the ruminant large luteal cell due to high amounts of cholesterol substrate, in the form of HDL, and high enzymatic activity for CYP11A1 (also known as P450 cholesterol side chain cleavage enzyme) and 3β-hydroxysteroid-dehydrogenase enzyme (3βHSD). Inhibitory pathways that are activated by Prostaglandin F2a (PGF) binding to its receptor (PGFr) are also present, leading to inhibition of StAR, increases in PGF synthesis enzymes (PTGS2 and PTGFS) and inhibition of the PGF degradation enzyme (HPGD). This produces an auto-amplification pathway for PGF with PGF production in the large luteal cell increasing due to PGF action. In the primate large luteal cell, similar pathways for high P4 production are present, however, these pathways are under direct control by LH. Activation of the LH receptor (LHr) by LH increases cAMP, which binds to the regulatory subunit of PKA (R in red), releasing catalytic subunit to phosphorylate StAR and other proteins. In addition, the large luteal cells of primates convert androgens (A4, T) to estrogens (E2). It is postulated that a reduction in LH stimulation would lead to changes in PGF synthesis and degradation enzymes that may increase intraluteal production of PGF and activation of inhibitory pathways by PGF.
